Organism: Homo sapiens
Modification: phosphorylation

Substrates and sites (the sources may list a subunit or partner of the modifying enzyme):
1. CDK1: Tyr15 [HPRD, KEA, NCI-PID, PhosphoNetworks, PhosphoSite, REACH, RLIMS-P, Reactome, SIGNOR, Sparser, phosphoELM; PMID 10564259, 16497976, 17016520, 18452278, 18669648, 18691976, 19413330, 19415658, 19651622, 19901323, 20058876, 20068231, 8084605, 12186947, 15592455, 15964826, 16083285, 17192257, 7743995, 8428596, 8578591, 9001210, 9268380, 96108162, 10209262, 10214922, 10896159, 11063929, 11202906, 11527575, 11730318, 11751453, 11807090, 1384126, 14972559, 15335752, 15350223, 15629716, 15837193, 16085357, 16096060, 17110335, 17419986, 17480229, 17718912, 18378775, 18385244, 19305423, 19821025, 20347419, 20406171, 20465818, 20498628, 20530684, 20609246, 20813250, 21660227, 22072567, 22084378, 22112940, 22494620, 22546375, 22770610, 23051732, 23166842, 23410205, 23494566, 23537585, 23727417, 23741412, 23780887, 24136233, 24143279, 24415942, 24536047, 24630986, 24651440, 24666614, 24716182, 24906315, 24910099, 24927813, 24970150, 25174607, 25283841, 25301733, 25344910, 25361894, 25458954, 25492408, 25609063, 25733813, 25774168, 25849598, 25914884, 25940704, 26006103, 26025928, 26057002, 26081366, 26131711, 26658951, 26804466, 26899266, 26946228, 27067599, 27196765, 27196784, 27532275, 27669826, 27690219, 27878946, 28126323, 28264028, 28396830, 28539822, 28723571, 28928160, 28984489, 29044141, 29071385, 29168755, 29217775, 29337271, 29500418, 29735549, 29883531, 29930204, 30344937, 30400903, 30449668, 30482772, 30754676, 30755439, 30871385, 30872646, 31347653, 31427973, 31835586, 31836849, 31979075, 32144855, 32183020, 32351703, 32440210, 32493932, 32548115, 32610611, 32637030, 33008060, 33320980, 33335095, 33349623, 33672917, 33779025, 33796458, 33805672, 33842483, 33928091, 34359636, 7749193, 7774574, 8548828, 8972180, 9552418]
2. CDK2: Tyr15 [HPRD, KEA, PhosphoSite, REACH, RLIMS-P, Reactome, SIGNOR, Sparser, dbPTM, phosphoELM; PMID 16497976, 17016520, 17389395, 18212344, 18452278, 18691976, 19664994, 7743995, 12912980, 12972555, 1396589, 15144186, 15302935, 15659558, 10896159, 11029659, 11585773, 16177568, 20462953, 20465818, 21900495, 22999936, 24419005, 24927813, 25361894, 25458954, 30266203, 31760882, 33335095, 17095507, 17192257, 18083107, 19369195, 19534553, 19690332]
3. HSP90AA1: Tyr38 [PhosphoSite]
4. [this protein]: Thr173 [HPRD, KEA, PhosphoSite, phosphoELM; PMID 17192257, 18691976, 19651622]

Enzyme: WEE1
Protein name: Wee1-like protein kinase